# Deleted entry
EC 1.14.1.11
Class: Oxidoreductases > Acting on paired donors, with incorporation or reduction of molecular oxygen > With NADH or NADPH as one donor (deleted sub-subclass)

Comment
- Deleted entry: oestriol 2-hydroxylase

History
- EC 1.14.1.11 created 1965, deleted 1972
